hsa-miR-572
Homo sapiens, DIANA-TarBase

Experimentally supported targets (6):
CHD4, COL7A1, FUS, SHC1, SERPINH1, MCM6
